MNXR134539: reaction in the MetaNetX namespace

Reaction: NADH + 17alpha-hydroxypregnenolone = 17alpha,21-dihydroxypregnenolone + NADP(+)
Not balanced or not checked.
Compounds:
- NADH (MNXM10; chebi:57945), C21H27N7O14P2, charge -2, SMILES NC(=O)C1=CN([C@@H]2O[C@H](COP(=O)([O-])OP(=O)([O-])OC[C@H]3O[C@@H](N4C=NC5=C4N=CN=C5N)[C@H](O)[C@@H]3O)[C@@H](O)[C@H]2O)C=CC1
- 17alpha-hydroxypregnenolone (MNXM730460; chebi:28750), C21H32O3, charge 0, SMILES CC(=O)[C@@]1(O)CC[C@H]2[C@@H]3CC=C4C[C@@H](O)CC[C@]4(C)[C@H]3CC[C@@]21C
- 17alpha,21-dihydroxypregnenolone (MNXM3796; chebi:27832), C21H32O4, charge 0, SMILES C[C@]12CC[C@H](O)CC1=CC[C@@H]1[C@@H]2CC[C@@]2(C)[C@H]1CC[C@]2(O)C(=O)CO
- NADP(+) (MNXM5; chebi:58349), C21H25N7O17P3, charge -3, SMILES NC(=O)C1=CC=C[N+]([C@@H]2O[C@H](COP(=O)([O-])OP(=O)([O-])OC[C@H]3O[C@@H](N4C=NC5=C4N=CN=C5N)[C@H](OP(=O)([O-])[O-])[C@@H]3O)[C@@H](O)[C@H]2O)=C1

The same reaction in each source database:
- ModelSEED rxn03645: NADH + 17alpha-Hydroxypregnenolone = NADP + 17alpha,21-Dihydroxypregnenolone
